heme degradation VII

Organisms with evidence: Mycobacterium tuberculosis H37Rv
Source: MetaCyc
The source copy stores no step order; order and directions below are inferred from shared metabolites.

Identifier: PWY-7848
Pathway class: Heme Degradation
Expected taxonomic range: Bacteria

Reactions in order:
1. protoheme + 3 reduced unknown electron carrier + 3 oxygen + 2 H+ => mycobilin b + Fe2+ + 3 oxidized unknown electron carrier + 3 H2O (EC 1.14.99.57; RXN-18347)
   enzyme: heme oxygenase (mycobilin b-producing) [Mycobacterium tuberculosis], encoded by mhuD (Rv3592); cofactors: heme b; located in inner membrane (sensu Actinobacteria), cell wall (sensu Actinobacteria)
2. protoheme + 3 reduced unknown electron carrier + 3 oxygen + 2 H+ => mycobilin a + Fe2+ + 3 oxidized unknown electron carrier + 3 H2O (EC 1.14.99.57; RXN-18346)
   enzyme: heme oxygenase (mycobilin a-producing) [Mycobacterium tuberculosis], encoded by mhuD (Rv3592); cofactors: heme b; located in inner membrane (sensu Actinobacteria), cell wall (sensu Actinobacteria)

Genes (1): mhuD
